Reaction: H(+) (MNXM1) + NADPH (MNXM738702) + (2E,9Z)-eicosadienoyl-CoA (MNXM744594) = NADP(+) (MNXM5) + (9Z)-eicosenoyl-CoA (MNXM744567)
Mass and charge balanced.
Compounds:
- H(+) (MNXM1; mnx:PROTON), H, charge 1, SMILES [H+]
- NADPH (MNXM738702; chebi:57783), C21H26N7O17P3, charge -4, SMILES NC(=O)C1=CN([C@@H]2O[C@H](COP(=O)([O-])OP(=O)([O-])OC[C@H]3O[C@@H](N4C=NC5=C4N=CN=C5N)[C@H](OP(=O)([O-])[O-])[C@@H]3O)[C@@H](O)[C@H]2O)C=CC1
- (2E,9Z)-eicosadienoyl-CoA (MNXM744594; chebi:232892), C41H66N7O17P3S, charge -4, SMILES CCCCCCCCCC/C=C\CCCCC/C=C/C(=O)SCCNC(=O)CCNC(=O)[C@H](O)C(C)(C)COP(=O)([O-])OP(=O)([O-])OC[C@H]1O[C@@H](N2C=NC3=C2N=CN=C3N)[C@H](O)[C@@H]1OP(=O)([O-])[O-]
- NADP(+) (MNXM5; chebi:58349), C21H25N7O17P3, charge -3, SMILES NC(=O)C1=CC=C[N+]([C@@H]2O[C@H](COP(=O)([O-])OP(=O)([O-])OC[C@H]3O[C@@H](N4C=NC5=C4N=CN=C5N)[C@H](OP(=O)([O-])[O-])[C@@H]3O)[C@@H](O)[C@H]2O)=C1
- (9Z)-eicosenoyl-CoA (MNXM744567; chebi:232891), C41H68N7O17P3S, charge -4, SMILES CCCCCCCCCC/C=C\CCCCCCCC(=O)SCCNC(=O)CCNC(=O)[C@H](O)C(C)(C)COP(=O)([O-])OP(=O)([O-])OC[C@H]1O[C@@H](N2C=NC3=C2N=CN=C3N)[C@H](O)[C@@H]1OP(=O)([O-])[O-]

The same reaction in each source database:
- BiGG: Nicotinamide adenine dinucleotide phosphate + 9Z-Eicosenoyl Coenzyme A = H+ + Nicotinamide adenine dinucleotide phosphate - reduced + Trans,Cis-2,9-Eicosadienoyl Coenzyme A
- VMH: h + Nicotinamide adenine dinucleotide phosphate - reduced + Trans,Cis-2,9-Eicosadienoyl Coenzyme A => Nicotinamide adenine dinucleotide phosphate + 9Z-Eicosenoyl Coenzyme A

Names: Very-Long-Chain Enoyl Coenzyme A Reductase

Source identifiers: BiGG HMR_2350, VMH HMR_2350
MetaNetX MNXR158507
